riboflavin kinase
Rhea reaction RHEA:14357

Enzyme classification: EC 2.7.1.26, riboflavin kinase
Equation: riboflavin + ATP = FMN + ADP + H(+)
Left side:
- riboflavin [riboflavin(1−)]: CHEBI:57986; formula C17H19N4O6, charge -1; SMILES Cc1cc2nc3c(=O)[n-]c(=O)nc-3n(C[C@H](O)[C@H](O)[C@H](O)CO)c2cc1C
- ATP [ATP(4−)]: CHEBI:30616; formula C10H12N5O13P3, charge -4; SMILES Nc1ncnc2c1ncn2[C@@H]1O[C@H](COP(=O)([O-])OP(=O)([O-])OP(=O)([O-])[O-])[C@@H](O)[C@H]1O
Right side:
- FMN [FMN(3−)]: CHEBI:58210; formula C17H18N4O9P, charge -3; SMILES Cc1cc2nc3c(=O)[n-]c(=O)nc-3n(C[C@H](O)[C@H](O)[C@H](O)COP(=O)([O-])[O-])c2cc1C
- ADP [ADP(3−)]: CHEBI:456216; formula C10H12N5O10P2, charge -3; SMILES Nc1ncnc2c1ncn2[C@@H]1O[C@H](COP(=O)([O-])OP(=O)([O-])[O-])[C@@H](O)[C@H]1O
- H(+) [hydron]: CHEBI:15378; formula H, charge 1; SMILES [H+]
Reaction SMILES (left to right): CC1=C(C)C=C2C(=C1)/N=C1C(=O)[N-]C(=O)\N=C/1N2C[C@H](O)[C@H](O)[C@H](O)CO.NC1=NC=NC2=C1N=CN2[C@@H]1O[C@H](COP(=O)([O-])OP(=O)([O-])OP(=O)([O-])[O-])[C@@H](O)[C@H]1O>>CC1=C(C)C=C2C(=C1)/N=C1/C(=O)[N-]C(=O)N=C1N2C[C@H](O)[C@H](O)[C@H](O)COP(=O)([O-])[O-].NC1=NC=NC2=C1N=CN2[C@@H]1O[C@H](COP(=O)([O-])OP(=O)([O-])[O-])[C@@H](O)[C@H]1O.[H+]
Status: approved, chemically balanced.
Gene Ontology function: GO:0008531 riboflavin kinase activity
Cross-references: Reactome R-HSA-196964.4; EcoCyc RIBOFLAVINKIN-RXN; MetaCyc RIBOFLAVINKIN-RXN; KEGG R00549

Enzymes curated in Swiss-Prot (42 proteins, 41 organisms):
- Arabidopsis thaliana (Mouse-ear cress): FHY, Bifunctional riboflavin kinase/FMN phosphatase (Q84MD8; experimental; PMID:16183635, PMID:22002057)
- Corynebacterium ammoniagenes (Brevibacterium ammoniagenes): ribF, Bifunctional riboflavin kinase/FMN adenylyltransferase (Q59263; experimental; PMID:3023344)
- Devosia riboflavina: JP75_10510, Riboflavin kinase (A0A087M355; physiological direction left-to-right; experimental; PMID:29610214)
- Geobacillus thermodenitrificans (strain NG80-2): ribF, Putative bifunctional riboflavin kinase/FMN adenylyltransferase (A4IT50; experimental; PMID:19942660)
- Homo sapiens (Human): RFK, Riboflavin kinase (Q969G6; physiological direction left-to-right; experimental; PMID:19641494)
- Listeria monocytogenes serovar 1/2a (strain ATCC BAA-679 / EGD-e): ribCF, Bifunctional riboflavin kinase/FMN adenylyltransferase (Q8Y7F2; experimental; PMID:27672192)
- Saccharomyces cerevisiae (strain ATCC 204508 / S288c) (Baker's yeast): FMN1, Riboflavin kinase (Q03778; physiological direction left-to-right; experimental; PMID:10887197)
- Aspergillus clavatus (strain ATCC 1007 / CBS 513.65 / DSM 816 / NCTC 3887 / NRRL 1 / QM 1276 / 107): fmn1, Riboflavin kinase (A1C603)
- Aspergillus fischeri (strain ATCC 1020 / DSM 3700 / CBS 544.65 / FGSC A1164 / JCM 1740 / NRRL 181 / WB 181) (Neosartorya fischeri): fmn1, Riboflavin kinase (A1DG00)
- Aspergillus fumigatus (strain ATCC MYA-4609 / CBS 101355 / FGSC A1100 / Af293) (Neosartorya fumigata): fmn1, Riboflavin kinase (Q4WHD2)
- Aspergillus nidulans (strain FGSC A4 / ATCC 38163 / CBS 112.46 / NRRL 194 / M139) (Emericella nidulans): fmn1, Riboflavin kinase (Q5AW61)
- Aspergillus niger (strain ATCC MYA-4892 / CBS 513.88 / FGSC A1513): fmn1, Riboflavin kinase (A2QFH1)
- Aspergillus oryzae (strain ATCC 42149 / RIB 40) (Yellow koji mold): fmn1, Riboflavin kinase (Q2UMM4)
- Aspergillus terreus (strain NIH 2624 / FGSC A1156): fmn1, Riboflavin kinase (Q0CHR1)
- Bacillus subtilis (strain 168): ribC, Bifunctional riboflavin kinase/FMN adenylyltransferase (P54575; by similarity); ribR, RNA-binding riboflavin kinase RibR (P94465)
- Buchnera aphidicola subsp. Acyrthosiphon pisum (strain APS) (Acyrthosiphon pisum symbiotic bacterium): ribF, Bifunctional riboflavin kinase/FMN adenylyltransferase (P57250; by similarity)
- Buchnera aphidicola subsp. Schizaphis graminum (strain Sg): ribF, Bifunctional riboflavin kinase/FMN adenylyltransferase (Q8K9Z1; by similarity)
- Candida glabrata (strain ATCC 2001 / BCRC 20586 / JCM 3761 / NBRC 0622 / NRRL Y-65 / CBS 138) (Yeast) (Nakaseomyces glabratus): FMN1, Riboflavin kinase (Q6FM49)
- Chaetomium globosum (strain ATCC 6205 / CBS 148.51 / DSM 1962 / NBRC 6347 / NRRL 1970) (Soil fungus): FMN1, Riboflavin kinase (P0C5D9)
- Drosophila melanogaster (Fruit fly): Rfk, Putative riboflavin kinase (O76206; by similarity)
- Eremothecium gossypii (strain ATCC 10895 / CBS 109.51 / FGSC 9923 / NRRL Y-1056) (Yeast) (Ashbya gossypii): FMN1, Riboflavin kinase (Q75DY2)
- Escherichia coli (strain K12): ribF, Bifunctional riboflavin kinase/FMN adenylyltransferase (P0AG40; by similarity)
- Escherichia coli O157:H7: ribF, Bifunctional riboflavin kinase/FMN adenylyltransferase (P0AG42; by similarity)
- Escherichia coli O6:H1 (strain CFT073 / ATCC 700928 / UPEC): ribF, Bifunctional riboflavin kinase/FMN adenylyltransferase (P0AG41; by similarity)
- Haemophilus influenzae (strain ATCC 51907 / DSM 11121 / KW20 / Rd): ribF, Bifunctional riboflavin kinase/FMN adenylyltransferase (P44957; by similarity)
- Kluyveromyces lactis (strain ATCC 8585 / CBS 2359 / DSM 70799 / NBRC 1267 / NRRL Y-1140 / WM37) (Yeast) (Candida sphaerica): FMN1, Riboflavin kinase (Q6CT57)
- Lodderomyces elongisporus (strain ATCC 11503 / CBS 2605 / JCM 1781 / NBRC 1676 / NRRL YB-4239) (Yeast) (Saccharomyces elongisporus): FMN1, Riboflavin kinase (A5E1A0)
- Meyerozyma guilliermondii (strain ATCC 6260 / CBS 566 / DSM 6381 / JCM 1539 / NBRC 10279 / NRRL Y-324) (Yeast) (Candida guilliermondii): FMN1, Riboflavin kinase (A5DAH9)
- Mus musculus (Mouse): Rfk, Riboflavin kinase (Q8CFV9; physiological direction left-to-right; by similarity)
- Mycoplasmoides gallisepticum (strain R(low / passage 15 / clone 2)) (Mycoplasma gallisepticum): ribF/mnmA, Trifunctional protein RibF/MnmA (Q7NBZ0)
- Mycoplasmoides genitalium (strain ATCC 33530 / DSM 19775 / NCTC 10195 / G37) (Mycoplasma genitalium): ribF, Bifunctional riboflavin kinase/FMN adenylyltransferase (P47391; by similarity)
- Mycoplasmoides pneumoniae (strain ATCC 29342 / M129 / Subtype 1) (Mycoplasma pneumoniae): ribF, Bifunctional riboflavin kinase/FMN adenylyltransferase (P75587; by similarity)
- Neurospora crassa (strain ATCC 24698 / 74-OR23-1A / CBS 708.71 / DSM 1257 / FGSC 987): fmn1, Riboflavin kinase (Q6M923)
- Pseudomonas fluorescens: ribF, Bifunctional riboflavin kinase/FMN adenylyltransferase (P22990; by similarity)
- Pyricularia oryzae (strain 70-15 / ATCC MYA-4617 / FGSC 8958) (Rice blast fungus) (Magnaporthe oryzae): FMN1, Riboflavin kinase (A4QQ05)
- Rhodococcus opacus (Nocardia opaca): ribF, Putative bifunctional riboflavin kinase/FMN adenylyltransferase (O84990; by similarity)
- Scheffersomyces stipitis (strain ATCC 58785 / CBS 6054 / NBRC 10063 / NRRL Y-11545) (Yeast) (Pichia stipitis): FMN1, Riboflavin kinase (A3M0C9)
- Schizosaccharomyces pombe (strain 972 / ATCC 24843) (Fission yeast): fmn1, Riboflavin kinase (O74866)
- Shigella flexneri: ribF, Bifunctional riboflavin kinase/FMN adenylyltransferase (P0AG43; by similarity)
- Synechocystis sp. (strain ATCC 27184 / PCC 6803 / Kazusa): ribF, Bifunctional riboflavin kinase/FMN adenylyltransferase (P73651; by similarity)
- Yarrowia lipolytica (strain CLIB 122 / E 150) (Yeast) (Candida lipolytica): FMN1, Riboflavin kinase (Q6CG11)

Literature: PMID:19942660, PMID:12693963, PMID:16183635, PMID:10206712, PMID:3023344
